MNXR111164: lycopene hydro-lyase (1-hydroxy-1,2-dihydrolycopene-forming)

Reaction: chlorobactene (MNXM7163) + H2O (WATER) = Hydroxychlorobactene (MNXM7439)
Mass and charge balanced.
EC numbers: 4.2.1.131 (carotenoid 1,2-hydratase)

The same reaction in each source database:
- KEGG R07543 (lycopene hydro-lyase (1-hydroxy-1,2-dihydrolycopene-forming)): Chlorobactene + H2O <=> Hydroxychlorobactene
- MetaCyc RXN-19138: 1-hydroxychlorobactene <= chlorobactene + H2O
- ModelSEED rxn07374 (lycopene hydro-lyase (1-hydroxy-1,2-dihydrolycopene-forming); R07543): H2O + Chlorobactene = Hydroxychlorobactene
